Reaction: 2 3-Amino-1,5-dihydropyridine-2,6-dione + Oxygen <=> Indigoidine + 2 H2O
KEGG reaction R13354

[Equation]
2 3-Amino-1,5-dihydropyridine-2,6-dione + Oxygen <=> Indigoidine + 2 H2O

[Compounds]
  H2O (C00001, H2O)
  Oxygen (C00007, O2)
  3-Amino-1,5-dihydropyridine-2,6-dione (C22943, C5H6N2O2)
  Indigoidine (C22944, C10H8N4O4)

[Enzymes]
  indigoidine synthase (EC 4.3.3.9)

[Comment]
  spontaneous
  the second step of two-step reaction (see R13355, R13353+R13354)
